L-histidine biosynthesis in Aliivibrio fischeri (strain MJ11) (Vibrio fischeri)

Class: Amino-acid biosynthesis

Sub-pathway: L-histidine from 5-phospho-alpha-D-ribose 1-diphosphate
Step 1 of 9: ATP phosphoribosyltransferase, gene hisG (VFMJ11_1095), UniProt B5FD98, EC 2.4.2.17
  1-(5-phospho-beta-D-ribosyl)-ATP + diphosphate = 5-phospho-alpha-D-ribose 1-diphosphate + ATP [RHEA:18473]
  Cofactors: Mg(2+)
  Regulation: Feedback inhibited by histidine.
  Location: Cytoplasm
  Function: Catalyzes the condensation of ATP and 5-phosphoribose 1-diphosphate to form N'-(5'-phosphoribosyl)-ATP (PR-ATP). Has a crucial role in the pathway because the rate of histidine biosynthesis seems to be controlled primarily by regulation of HisG enzymatic activity.
  Evidence for the pathway: by sequence model
Step 4 of 9: 1-(5-phosphoribosyl)-5-[(5-phosphoribosylamino)methylideneamino] imidazole-4-carboxamide isomerase, gene hisA (VFMJ11_1100), UniProt B5FDA3, EC 5.3.1.16
  1-(5-phospho-beta-D-ribosyl)-5-[(5-phospho-beta-D-ribosylamino)methylideneamino]imidazole-4-carboxamide = 5-[(5-phospho-1-deoxy-D-ribulos-1-ylimino)methylamino]-1-(5-phospho-beta-D-ribosyl)imidazole-4-carboxamide [RHEA:15469]
  Location: Cytoplasm
  Evidence for the pathway: by sequence model
Step 5 of 9: Imidazole glycerol phosphate synthase subunit HisF, gene hisF (VFMJ11_1101), UniProt B5FDA4, EC 4.3.2.10
  5-[(5-phospho-1-deoxy-D-ribulos-1-ylimino)methylamino]-1-(5-phospho-beta-D-ribosyl)imidazole-4-carboxamide + L-glutamine = D-erythro-1-(imidazol-4-yl)glycerol 3-phosphate + 5-amino-1-(5-phospho-beta-D-ribosyl)imidazole-4-carboxamide + L-glutamate + H(+) [RHEA:24793]
  Location: Cytoplasm
  Function: IGPS catalyzes the conversion of PRFAR and glutamine to IGP, AICAR and glutamate. The HisF subunit catalyzes the cyclization activity that produces IGP and AICAR from PRFAR using the ammonia provided by the HisH subunit.
  Evidence for the pathway: by sequence model
Step 7 of 9: Histidinol-phosphate aminotransferase, gene hisC (VFMJ11_1097), UniProt B5FDA0, EC 2.6.1.9
  L-histidinol phosphate + 2-oxoglutarate = 3-(imidazol-4-yl)-2-oxopropyl phosphate + L-glutamate [RHEA:23744]
  Cofactors: pyridoxal 5'-phosphate
  Evidence for the pathway: by sequence model
